4-HADNT O-glucoside (cpd22690) in ModelSEED biochemistry

formula C13H17N3O10, charge 0, mass 375.0; SMILES Cc1c([N+](=O)[O-])cc(NOC2O[C@H](CO)[C@@H](O)[C@H](O)[C@H]2O)cc1[N+](=O)[O-]; InChIKey YBIKXELGQAEZAC-HENWMNBSSA-N

Synonyms: 4-hydroxylamino-2,6-dinitrotoluene-O-glucoside

MetaCyc CPD-10460

Formed in:
- 4-Hydroxylamino-2,6-dinitrotoluene + UDP-GLUCOSE => UDP + H+ + 4-HADNT O-glucoside (rxn25807)
- UDP-glucose + 4-Hydroxylamino-2,6-dinitrotoluene => UDP + H+ + 4-HADNT O-glucoside (rxn46583)